Relations of Homo sapiens MIR1538 in Comparative Toxicogenomics Database, through Pathway Commons

MIR1538 is affected by chromium(6+) [PMID 35101437].